A KEGG ortholog group

[Pathways]
- Platinum drug resistance (map01524)
- MAPK signaling pathway (map04010)
- Cytokine-cytokine receptor interaction (map04060)
- p53 signaling pathway (map04115)
- Apoptosis (map04210)
- Necroptosis (map04217)
- Natural killer cell mediated cytotoxicity (map04650)
- TNF signaling pathway (map04668)
- Non-alcoholic fatty liver disease (map04932)
- Alcoholic liver disease (map04936)
- Type I diabetes mellitus (map04940)
- Alzheimer disease (map05010)
- Pathways of neurodegeneration - multiple diseases (map05022)
- Pathogenic Escherichia coli infection (map05130)
- Chagas disease (map05142)
- African trypanosomiasis (map05143)
- Hepatitis C (map05160)
- Hepatitis B (map05161)
- Measles (map05162)
- Human cytomegalovirus infection (map05163)
- Influenza A (map05164)
- Human papillomavirus infection (map05165)
- Kaposi sarcoma-associated herpesvirus infection (map05167)
- Herpes simplex virus 1 infection (map05168)
- Epstein-Barr virus infection (map05169)
- Human immunodeficiency virus 1 infection (map05170)
- Pathways in cancer (map05200)
- Proteoglycans in cancer (map05205)
- Autoimmune thyroid disease (map05320)
- Allograft rejection (map05330)
- Graft-versus-host disease (map05332)
- Lipid and atherosclerosis (map05417)

[Diseases]
- Chronic lymphocytic leukemia (H00005)
- Hodgkin lymphoma (H00007)
- Adult T-cell leukemia (H00009)
- Esophageal cancer (H00017)
- Autoimmune lymphoproliferative syndromes (H00108)
- Mycosis fungoides (H01463)

[Functional classification]
- KEGG Orthology (KO) > Brite Hierarchies > Protein families: signaling and cellular processes > Cytokine receptors
- KEGG Orthology (KO) > Brite Hierarchies > Protein families: signaling and cellular processes > CD molecules
- Cytokine receptors > Tumor necrosis factor receptors > TNF receptor superfamily
- CD molecules > Proteins

The ortholog described above: tumor necrosis factor receptor superfamily member 6
KEGG ortholog K04390
Symbol: TNFRSF6, FAS, CD95

[Genes in model organisms]
- Homo sapiens (human): FAS
- Mus musculus (house mouse): Fas
- Rattus norvegicus (rat): Fas
- Danio rerio (zebrafish): fas

[Cross-references]
- GO: 0005031

[References]
- Itoh N et al. The polypeptide encoded by the cDNA for human cell surface antigen Fas can mediate apoptosis. Cell 66:233-43 (1991) PMID:1713127
- Riccio M et al. The Fas/Fas ligand apoptosis pathway underlies immunomodulatory properties of human biliary tree stem/progenitor cells. J Hepatol 61:1097-105 (2014) doi:10.1016/j.jhep.2014.06.016
